RPS18B (SGD:S000004488)
GO-CAM causal activity model. Organism: Saccharomyces cerevisiae S288C.

Annotated activities:
- RPS18B acts in ribosomal subunit export from nucleus [genetic interaction: PMID 16246728]
- RPS18B acts in cytoplasmic translation [author statement without traceable support: PMID 9559554]
- RPS18B acts in endonucleolytic cleavage in ITS1 to separate SSU-rRNA from 5.8S rRNA and LSU-rRNA from tricistronic rRNA transcript (SSU-rRNA, 5.8S rRNA, LSU-rRNA) [mutant phenotype: PMID 14627813]
- RPS18B has structural constituent of ribosome [author statement without traceable support: PMID 9559554]
Other statements:
- RPS18B (located in mitochondrion) [high throughput direct assay: PMID 16823961]
- RPS18B (part of cytosolic small ribosomal subunit) [author statement without traceable support: PMID 9559554]